Network: Mutation-inactivated GH to GH-Jak-STAT signaling pathway
KEGG network element N00908, Homo sapiens
Type: Variant

## Definition
GH* // GHR // JAK2 -> STAT5

## Steps
1) GH* (GH1*) has lost its interaction with GHR.
2) GHR has lost its interaction with JAK2.
3) JAK2 activates STAT5 (STAT5A, STAT5B).

## Variants
2688v1 (GH*)  GH1 mutation

## Genes
GH1; growth hormone 1 (GeneID 2688)
GHR; growth hormone receptor (GeneID 2690)
JAK2; Janus kinase 2 (GeneID 3717)
STAT5A; signal transducer and activator of transcription 5A (GeneID 6776)
STAT5B; signal transducer and activator of transcription 5B (GeneID 6777)

## Network maps
GHRH-GH-IGF signaling (nt06324)

## Diseases
Kowarski syndrome (H02039)
Isolated growth hormone deficiency (H02035)
Growth hormone deficiency (H00254)

## References
Besson A et al. Short stature caused by a biologically inactive mutant growth hormone (GH-C53S). J Clin Endocrinol Metab 90:2493-9 (2005) doi:10.1210/jc.2004-1838
Takahashi Y et al. Biologically inactive growth hormone caused by an amino acid substitution. J Clin Invest 100:1159-65 (1997) PMID:9276733
Mullis PE. Genetics of isolated growth hormone deficiency. J Clin Res Pediatr Endocrinol 2:52-62 (2010) doi:10.4274/jcrpe.v2i2.52
